Reaction: NADH + decanal = (1S,5S)-carveol + NAD(+)
Not balanced or not checked.

The same reaction in each source database:
- ModelSEED: NAD + 5 H+ + (4S,6S)-cis-Carveol = NADH + Decanal

Names: alcohol dehydrogenase [NAD(P)+]; ALCOHOL-DEHYDROGENASE-NADP+-RXN.c.metaexp.CPD-10052_CPD-8490_NAD_NADH; alcohol dehydrogenase [NAD(P)]; alcohol:NAD(P)+ oxidoreductase; aldehyde reductase (NADPH/NADH); retinal reductase; alcohol dehydrogenase [NAD(P)(+)]
EC numbers: 1.1.1.71 (alcohol dehydrogenase [NAD(P)(+)])
Source identifiers: ModelSEED rxn35859
MetaNetX MNXR181195
